RHEA:53928: amine N-methyltransferase

Enzyme classification: EC 2.1.1.49, amine N-methyltransferase
Equation: a tertiary amine + S-adenosyl-L-methionine = a methylated tertiary amine + S-adenosyl-L-homocysteine + H(+)
Participants:
- a tertiary amine [tertiary ammonium ion]: CHEBI:137982; formula HNR3, charge 1; SMILES *[NH+](*)*
- S-adenosyl-L-methionine [S-adenosyl-L-methionine zwitterion]: CHEBI:59789; formula C15H23N6O5S, charge 1; SMILES C[S+](CC[C@H]([NH3+])C(=O)[O-])C[C@H]1O[C@@H](n2cnc3c(N)ncnc32)[C@H](O)[C@@H]1O
- a methylated tertiary amine [methylated tertiary amine]: CHEBI:137983; formula CH3NR3, charge 1; SMILES *[N+](*)(*)C
- S-adenosyl-L-homocysteine [S-adenosyl-L-homocysteine zwitterion]: CHEBI:57856; formula C14H20N6O5S, charge 0; SMILES Nc1ncnc2c1ncn2[C@@H]1O[C@H](CSCC[C@H]([NH3+])C(=O)[O-])[C@@H](O)[C@H]1O
- H(+) [hydron]: CHEBI:15378; formula H, charge 1; SMILES [H+]
Reaction SMILES (left to right): *[NH+](*)*.C[S+](CC[C@H]([NH3+])C(=O)[O-])C[C@H]1O[C@@H](N2C=NC3=C2N=CN=C3N)[C@H](O)[C@@H]1O>>*[N+](*)(*)C.NC1=NC=NC2=C1N=CN2[C@@H]1O[C@H](CSCC[C@H]([NH3+])C(=O)[O-])[C@@H](O)[C@H]1O.[H+]
Status: approved, chemically balanced.
Gene Ontology function: GO:0030748 amine N-methyltransferase activity
Cross-references: MetaCyc AMINE-N-METHYLTRANSFERASE-RXN

Enzymes curated in Swiss-Prot (4 proteins, 4 organisms):
- Homo sapiens (Human): INMT, Indolethylamine N-methyltransferase (O95050; experimental; PMID:10552930)
- Mus musculus (Mouse): Inmt, Indolethylamine N-methyltransferase (P40936; experimental; PMID:3350800)
- Oryctolagus cuniculus (Rabbit): INMT, Indolethylamine N-methyltransferase (O97972)
- Pongo abelii (Sumatran orangutan) (Pongo pygmaeus abelii): INMT, Indolethylamine N-methyltransferase (Q5RFR7)

Literature: PMID:3377829, PMID:3350800
